MNXR134426: 2-pyrone-4,6-dicarboxylate lactonohydrolase

Reaction: 2-oxo-2H-pyran-4,6-dicarboxylate + H2O = 4-Carboxy-2-hydroxyhexa-2,4-dienedioate + H(+)
Mass and charge balanced.
EC numbers: 3.1.1.57 (2-pyrone-4,6-dicarboxylate lactonase)

The same reaction in each source database:
- ModelSEED rxn02980 (2-pyrone-4,6-dicarboxylate lactonohydrolase; 2-Pyrone-4,6-dicarboxylate lactonohydrolase; R04277): H2O + 2-Pyrone-4,6-dicarboxylate = H+ + 4-Carboxy-2-hydroxyhexa-2,4-dienedioate
